MNXR135314: ubiquitin thiolesterase otubain-like protein

Reaction: N(6),N(6),N(6)-trimethyl-L-lysine (MNXM1486) + Protein (MNXM733324) = Protein N6,N6,N6-trimethyl-L-lysine (MNXM736897) + H2O (WATER)
Not balanced or not checked.
EC numbers: 3.4.-.-

The same reaction in each source database:
- ModelSEED rxn06646 (ubiquitin thiolesterase otubain-like protein; R_R04313_c): N6,N6,N6-Trimethyl-L-lysine + Protein = H2O + Protein N6,N6,N6-trimethyl-L-lysine
